Enzyme class EC 3.4.21.-: Hydrolases > Acting on peptide bonds (peptidases) > Serine endopeptidases

Members:

- EC 3.4.21.1: chymotrypsin. Preferential cleavage: Tyr-|-Xaa, Trp-|-Xaa, Phe-|-Xaa, Leu-|-Xaa
- EC 3.4.21.2: chymotrypsin C. Preferential cleavage: Leu-|-Xaa, Tyr-|-Xaa, Phe-|-Xaa, Met-|-Xaa, Trp-|-Xaa, Gln-|-Xaa, Asn-|-Xaa
- EC 3.4.21.3: metridin. Preferential cleavage: Tyr-|-Xaa, Phe-|-Xaa, Leu-|-Xaa. Little action on Trp-|-Xaa
- EC 3.4.21.4: trypsin. Preferential cleavage: Arg-|-Xaa, Lys-|-Xaa
- EC 3.4.21.5: thrombin. Selective cleavage of Arg-|-Gly bonds in fibrinogen to form fibrin and release fibrinopeptides A and B
- EC 3.4.21.6: coagulation factor Xa. Selective cleavage of Arg-|-Thr and then Arg-|-Ile bonds in prothrombin to form thrombin
- EC 3.4.21.7: plasmin. Preferential cleavage: Lys-|-Xaa > Arg-|-Xaa, higher selectivity than trypsin. Converts fibrin into soluble products
- EC 3.4.21.8: Transferred entry: 3.4.21.34 (plasma kallikrein) and 3.4.21.35 (tissue kallikrein)
- EC 3.4.21.9: enteropeptidase. Activation of trypsinogen by selective cleavage of 6-Lys-|-Ile-7 bond
- EC 3.4.21.10: acrosin. Preferential cleavage: Arg-|-Xaa, Lys-|-Xaa
- EC 3.4.21.11: Transferred entry: 3.4.21.36 (pancreatic elastase) and 3.4.21.37 (leukocyte elastase)
- EC 3.4.21.12: alpha-lytic endopeptidase. Preferential cleavage: Ala-|-Xaa, Val-|-Xaa in bacterial cell walls, elastin and other proteins
- EC 3.4.21.13: Transferred entry: 3.4.16.5 (carboxypeptidase C) and 3.4.16.6 (carboxypeptidase D)
- EC 3.4.21.14: Transferred entry: 3.4.21.62 (subtilisin), 3.4.21.63 (oryzin), 3.4.21.64 (peptidase K), 3.4.21.65 (thermomycolin) and 3.4.21.67 (endopeptidase So)
- EC 3.4.21.15: Transferred entry: 3.4.21.63 (oryzin)
- EC 3.4.21.16: Deleted entry
- EC 3.4.21.17: Deleted entry
- EC 3.4.21.18: Deleted entry
- EC 3.4.21.19: glutamyl endopeptidase. Preferential cleavage: Glu-|-Xaa, Asp-|-Xaa
- EC 3.4.21.20: cathepsin G. Specificity similar to chymotrypsin C
- EC 3.4.21.21: coagulation factor VIIa. Selective cleavage of Arg-|-Ile bond in factor X to form factor Xa
- EC 3.4.21.22: coagulation factor IXa. Selective cleavage of Arg-|-Ile bond in factor X to form factor Xa
- EC 3.4.21.23: Deleted entry
- EC 3.4.21.24: Deleted entry
- EC 3.4.21.25: cucumisin. Hydrolysis of proteins with broad specificity
- EC 3.4.21.26: prolyl oligopeptidase. Hydrolysis of Pro-|-Xaa >> Ala-|-Xaa in oligopeptides
- EC 3.4.21.27: coagulation factor XIa. Selective cleavage of Arg-|-Ala and Arg-|-Val bonds in factor IX to form factor IXa
- EC 3.4.21.28: Transferred entry: 3.4.21.74 (venombin A)
- EC 3.4.21.29: Transferred entry: 3.4.21.74 (venombin A)
- EC 3.4.21.30: Transferred entry: 3.4.21.74 (venombin A)
- EC 3.4.21.31: Transferred entry: 3.4.21.68 (t-plasminogen activator) and 3.4.21.73 (u-plasminogen activator)
- EC 3.4.21.32: brachyurin. Hydrolysis of proteins, with broad specificity for peptide bonds. Native collagen is cleaved about 75% of the length of the molecule from the N-terminus. Low activity on small molecule substrates of both trypsin and chymotrypsin
- EC 3.4.21.33: Deleted entry
- EC 3.4.21.34: plasma kallikrein. Cleaves selectively Arg-|-Xaa and Lys-|-Xaa bonds, including Lys-|-Arg and Arg-|-Ser bonds in (human) kininogen to release bradykinin
- EC 3.4.21.35: tissue kallikrein. Preferential cleavage of Arg-|-Xaa bonds in small molecule substrates. Highly selective action to release kallidin (lysyl-bradykinin) from kininogen involves hydrolysis of Met-|-Xaa or Leu-|-Xaa
- EC 3.4.21.36: pancreatic elastase. Hydrolysis of proteins, including elastin. Preferential cleavage: Ala-|-Xaa
- EC 3.4.21.37: leukocyte elastase. Hydrolysis of proteins, including elastin. Preferential cleavage: Val-|-Xaa > Ala-|-Xaa
- EC 3.4.21.38: coagulation factor XIIa. Selective cleavage of Arg-|-Ile bonds in factor VII to form factor VIIa and factor XI to form factor XIa
- EC 3.4.21.39: chymase. Preferential cleavage: Phe-|-Xaa > Tyr-|-Xaa > Trp-|-Xaa > Leu-|-Xaa
- EC 3.4.21.40: Deleted entry
- EC 3.4.21.41: complement subcomponent C1r. Selective cleavage of Lys(or Arg)-|-Ile bond in complement subcomponent C1s to form the active form of C1s (EC 3.4.21.42)
- EC 3.4.21.42: complement subcomponent C1s. Cleavage of Arg-|-Ala bond in complement component C4 to form C4a and C4b, and Lys(or Arg)-|-Lys bond in complement component C2 to form C2a and C2b: the 'classical' pathway C3 convertase
- EC 3.4.21.43: classical-complement-pathway C3/C5 convertase. Selective cleavage of Arg-|-Ser bond in complement component C3 alpha-chain to form C3a and C3b, and Arg-|-Xaa bond in complement component C5 alpha-chain to form C5a and C5b
- EC 3.4.21.44: Transferred entry: 3.4.21.43 (classical-complement-pathway C3/C5 convertase)
- EC 3.4.21.45: complement factor I. Inactivates complement subcomponents C3b, iC3b and C4b by proteolytic cleavage
- EC 3.4.21.46: complement factor D. Selective cleavage of Arg-|-Lys bond in complement factor B when in complex with complement subcomponent C3b or with cobra venom factor
- EC 3.4.21.47: alternative-complement-pathway C3/C5 convertase. Cleavage of Arg-|-Ser bond in complement component C3 alpha-chain to yield C3a and C3b, and Arg-|-Xaa bond in complement component C5 alpha-chain to yield C5a and C5b
- EC 3.4.21.48: cerevisin. Hydrolysis of proteins with broad specificity, and of Bz-Arg-OEt > Ac-Tyr-OEt. Does not hydrolyze peptide amides
- EC 3.4.21.49: hypodermin C. Hydrolysis of proteins including native collagen at Xaa-|-Ala bond leaving an N-terminal (75%) and a C-terminal (25%) fragment
- EC 3.4.21.50: lysyl endopeptidase. Preferential cleavage: Lys-|-Xaa, including Lys-|-Pro
- EC 3.4.21.51: Deleted entry
- EC 3.4.21.52: Deleted entry
- EC 3.4.21.53: endopeptidase La. Hydrolysis of proteins in presence of ATP
- EC 3.4.21.54: gamma-renin. Cleavage of the Leu-|-Leu bond in synthetic tetradecapeptide renin substrate, to produce angiotensin I, but not active on natural angiotensinogen. Also hydrolyzes Bz-Arg-p-nitroanilide
- EC 3.4.21.55: venombin AB. Preferential cleavage: Arg-|-Xaa bonds in fibrinogen to form fibrin and release fibrinopeptides A and B
- EC 3.4.21.56: Deleted entry
- EC 3.4.21.57: leucyl endopeptidase. Hydrolysis of proteins. Preferential cleavage: Leu-|-Xaa in small molecule substrates
- EC 3.4.21.58: Deleted entry
- EC 3.4.21.59: tryptase. Preferential cleavage: Arg-|-Xaa, Lys-|-Xaa, but with more restricted specificity than trypsin
- EC 3.4.21.60: scutelarin. Selective cleavage of Arg-|-Thr and Arg-|-Ile in prothrombin to form thrombin and two inactive fragments
- EC 3.4.21.61: kexin. Cleavage of -Lys-Arg-|-Xaa- and -Arg-Arg-|-Xaa- bonds to process yeast alpha-factor pheromone and killer toxin precursors
- EC 3.4.21.62: subtilisin. Hydrolysis of proteins with broad specificity for peptide bonds, and a preference for a large uncharged residue in P1. Hydrolyzes peptide amides
- EC 3.4.21.63: oryzin. Hydrolysis of proteins with broad specificity, and of Bz-Arg-OEt > Ac-Tyr-OEt. Does not hydrolyze peptide amides
- EC 3.4.21.64: peptidase K. Hydrolysis of keratin, and of other proteins with subtilisin-like specificity. Hydrolyzes peptide amides
- EC 3.4.21.65: thermomycolin. Rather non-specific hydrolysis of proteins. Preferential cleavage: -Ala-|-Xaa-, -Tyr-|-Xaa-, -Phe-|-Xaa- in small molecular substrates
- EC 3.4.21.66: thermitase. Hydrolysis of proteins, including collagen
- EC 3.4.21.67: endopeptidase So. Hydrolysis of proteins, but not Bz-Tyr-OEt, Ac-Phe-beta-naphthylester, or Bz-Arg-OEt
- EC 3.4.21.68: t-plasminogen activator. Specific cleavage of Arg-|-Val bond in plasminogen to form plasmin
- EC 3.4.21.69: activated protein C (thrombin-activated peptidase). Degradation of blood coagulation factors Va and VIIIa
- EC 3.4.21.70: pancreatic endopeptidase E. Preferential cleavage: Ala-|-Xaa. Does not hydrolyze elastin
- EC 3.4.21.71: pancreatic elastase II. Preferential cleavage: Leu-|-Xaa, Met-|-Xaa and Phe-|-Xaa. Hydrolyzes elastin
- EC 3.4.21.72: IgA-specific serine endopeptidase. Cleavage of immunoglobulin A molecules at certain Pro-|-Xaa bonds in the hinge region. No small molecule substrates are known
- EC 3.4.21.73: u-plasminogen activator. Specific cleavage of Arg-|-Val bond in plasminogen to form plasmin
- EC 3.4.21.74: venombin A. Selective cleavage of Arg-|-Xaa bond in fibrinogen, to form fibrin, and release fibrinopeptide A. The specificity of further degradation of fibrinogen varies with species origin of the enzyme
- EC 3.4.21.75: furin. Release of mature proteins from their proproteins by cleavage of -Arg-Xaa-Yaa-Arg-|-Zaa- bonds, where Xaa can be any amino acid and Yaa is Arg or Lys. Releases albumin, complement component C3 and von Willebrand factor from their respective precursors
- EC 3.4.21.76: myeloblastin. Hydrolysis of proteins, including elastin, by preferential cleavage: -Ala-|-Xaa- > -Val-|-Xaa-
- EC 3.4.21.77: semenogelase. Preferential cleavage: -Tyr-|-Xaa-
- EC 3.4.21.78: granzyme A. Hydrolysis of proteins, including fibronectin, type IV collagen and nucleolin. Preferential cleavage: -Arg-|-Xaa-, -Lys-|-Xaa- >> -Phe-|-Xaa- in small molecule substrates
- EC 3.4.21.79: granzyme B. Preferential cleavage: -Asp-|-Xaa- >> -Asn-|-Xaa- > -Met-|-Xaa-, -Ser-|-Xaa-
- EC 3.4.21.80: streptogrisin A. Hydrolysis of proteins with specificity similar to chymotrypsin
- EC 3.4.21.81: streptogrisin B. Hydrolysis of proteins with trypsin-like specificity
- EC 3.4.21.82: glutamyl endopeptidase II. Preferential cleavage: -Glu-|-Xaa- >> -Asp-|-Xaa-. Preference for Pro or Leu at P2 and Phe at P3. Cleavage of -Glu-|-Asp- and -Glu-|-Pro- bonds is slow
- EC 3.4.21.83: oligopeptidase B. Hydrolysis of -Arg-|-Xaa- and -Lys-|-Xaa- bonds in oligopeptides, even when P1' residue is proline
- EC 3.4.21.84: limulus clotting factor C. Selective cleavage of 103-Arg-|-Ser-104 and 124-Ile-|-Ile-125 bonds in Limulus clotting factor B to form activated factor B. Cleavage of -Pro-Arg-|-Xaa- bonds in synthetic substrates
- EC 3.4.21.85: limulus clotting factor B. Selective cleavage of 98-Arg-|-Ile-99 bond in Limulus proclotting enzyme to form active clotting enzyme
- EC 3.4.21.86: limulus clotting enzyme. Selective cleavage of 18-Arg-|- and 47-Arg-|- bonds in coagulogen to form coagulin and fragments
- EC 3.4.21.87: Transferred entry: 3.4.23.49 (omptin)
- EC 3.4.21.88: repressor LexA. Hydrolysis of Ala-|-Gly bond in repressor LexA
- EC 3.4.21.89: signal peptidase I. Cleavage of hydrophobic, N-terminal signal or leader sequences from secreted and periplasmic proteins
- EC 3.4.21.90: togavirin. Autocatalytic release of the core protein from the N-terminus of the togavirus structural polyprotein by hydrolysis of a -Trp-|-Ser- bond
- EC 3.4.21.91: flavivirin. Selective hydrolysis of -Xaa-Xaa-|-Yaa- bonds in which each of the Xaa can be either Arg or Lys and Yaa can be either Ser or Ala
- EC 3.4.21.92: endopeptidase Clp. Hydrolysis of proteins to small peptides in the presence of ATP and magnesium. alpha-casein is the usual test substrate. In the absence of ATP, only oligopeptides shorter than five residues are hydrolyzed (such as succinyl-Leu-Tyr-|-NHMec, and Leu-Tyr-Leu-|-Tyr-Trp, in which cleavage of the -Tyr-|-Leu- and -Tyr-|-Trp bonds also occurs)
- EC 3.4.21.93: proprotein convertase 1. Release of protein hormones, neuropeptides and renin from their precursors, generally by hydrolysis of -Lys-Arg-|- bonds
- EC 3.4.21.94: proprotein convertase 2. Release of protein hormones and neuropeptides from their precursors, generally by hydrolysis of -Lys-Arg-|- bonds
- EC 3.4.21.95: snake venom factor V activator. Fully activates human clotting factor V by a single cleavage at the 1545-Trp-Tyr-Leu-Arg-|-Ser-Asn-Asn-Gly-1552 bond. Cattle, but not rabbit, factor V is cleaved, and no other proteins of the clotting system are attacked. Esterase activity is observed on Bz-Arg-OEt and Tos-Arg-OMe, and amidase activity on Phe-pipecolyl-Arg-NHPhNO2
- EC 3.4.21.96: lactocepin. Endopeptidase activity with very broad specificity, although some subsite preference have been noted, e.g. large hydrophobic residues in the P1 and P4 positions, and Pro in the P2 position. Best known for its action on caseins, although it has been shown to hydrolyze hemoglobin and oxidized insulin B-chain
- EC 3.4.21.97: assemblin. Cleaves -Ala-|-Ser- and -Ala-|-Ala- bonds in the scaffold protein
- EC 3.4.21.98: hepacivirin. Hydrolysis of four peptide bonds in the viral precursor polyprotein, commonly with Asp or Glu in the P6 position, Cys or Thr in P1 and Ser or Ala in P1'
- EC 3.4.21.99: spermosin. Hydrolyzes arginyl bonds, preferably with Pro in the P2 position
- EC 3.4.21.100: sedolisin. Hydrolysis of the B chain of insulin at 13-Glu-|-Ala-14, 15-Leu-|-Tyr-16 and 25-Phe-|-Tyr-26 and angiotensin I at 4-Tyr-|-Ile-5. A good synthetic substrate is Lys-Pro-Ile-Glu-Phe-|-Phe(NO2)-Arg-Leu
- EC 3.4.21.101: xanthomonalisin. Cleavage of casein
- EC 3.4.21.102: C-terminal processing peptidase. The enzyme shows specific recognition of a C-terminal tripeptide, Xaa-Yaa-Zaa, in which Xaa is preferably Ala or Leu, Yaa is preferably Ala or Tyr, and Zaa is preferably Ala, but then cleaves at a variable distance from the C-terminus. A typical cleavage is -Ala-Ala-|-Arg-Ala-Ala-Lys-Glu-Asn-Tyr-Ala-Leu-Ala-Ala
- EC 3.4.21.103: physarolisin. Milk clotting activity. Preferential cleavage of 8-Gly-|-Ser-9 in B chain of insulin most rapidly, followed by 11-Leu-|-Val-12, 19-Cys(SO(3)H)-|-Gly and 24-Phe-|-Phe-25. No action on Ac-Phe-Tyr(I)2
- EC 3.4.21.104: mannan-binding lectin-associated serine protease-2. Selective cleavage after Arg-223 in complement component C2 (-Ser-Leu-Gly-Arg-|-Lys-Ile-Gln-Ile) and after Arg-76 in complement component C4 (-Gly-Leu-Gln-Arg-|-Ala-Leu-Glu-Ile)
- EC 3.4.21.105: rhomboid protease. Cleaves type-1 transmembrane domains using a catalytic dyad composed of serine and histidine that are contributed by different transmembrane domains
- EC 3.4.21.106: hepsin. Cleavage after basic amino-acid residues, with Arg strongly preferred to Lys
- EC 3.4.21.107: peptidase Do. Acts on substrates that are at least partially unfolded. The cleavage site P1 residue is normally between a pair of hydrophobic residues, such as Val-|-Val
- EC 3.4.21.108: HtrA2 peptidase. Cleavage of non-polar aliphatic amino-acids at the P1 position, with a preference for Val, Ile and Met. At the P2 and P3 positions, Arg is selected most strongly with a secondary preference for other hydrophilic residues
- EC 3.4.21.109: matriptase. Cleaves various synthetic substrates with Arg or Lys at the P1 position and prefers small side-chain amino acids, such as Ala and Gly, at the P2 position
- EC 3.4.21.110: C5a peptidase. The primary cleavage site is at 67-His-|-Lys-68 in human C5a with a minor secondary cleavage site at 58-Ala-|-Ser-59
- EC 3.4.21.111: aqualysin 1. Exhibits low specificity toward esters of amino acids with small hydrophobic or aromatic residues at the P1 position
- EC 3.4.21.112: site-1 protease. Processes precursors containing basic and hydrophobic/aliphatic residues at P4 and P2, respectively, with a relatively relaxed acceptance of amino acids at P1 and P3
- EC 3.4.21.113: pestivirus NS3 polyprotein peptidase. Leu is conserved at position P1 for all four cleavage sites. Alanine is found at position P1' of the NS4A-NS4B cleavage site, whereas serine is found at position P1' of the NS3-NS4A, NS4B-NS5A and NS5A-NS5B cleavage sites
- EC 3.4.21.114: equine arterivirus serine peptidase. Cleavage of (Glu/Gln)-|-(Gly/Ser/Ala) in arterivirus replicase translation products ORF1a and ORF1ab
- EC 3.4.21.115: infectious pancreatic necrosis birnavirus Vp4 peptidase. Cleaves the (Ser/Thr)-Xaa-Ala-|-(Ser/Ala)-Gly motif in the polyprotein NH2-pVP2-VP4-VP3-COOH of infectious pancreatic necrosis virus at the pVP2-VP4 and VP4-VP3 junctions
- EC 3.4.21.116: SpoIVB peptidase. Self-cleaves 52-Val-|-Asn-53, 62-Ala-|-Phe-63 and 74-Val-|-Thr-75 at the N-terminus of SpoIVB
- EC 3.4.21.117: stratum corneum chymotryptic enzyme. Cleavage of proteins with aromatic side chains in the P1 position
- EC 3.4.21.118: kallikrein 8. Cleavage of amide substrates following the basic amino acids Arg or Lys at the P1 position, with a preference for Arg over Lys
- EC 3.4.21.119: kallikrein 13. Hydrolyzes mouse Ren2 protein (a species of prorenin present in the submandibular gland) on the carboxy side of the arginine residue at the Lys-Arg-|- pair in the N-terminus, to yield mature renin
- EC 3.4.21.120: oviductin. Preferential cleavage at 371-Gly-Ser-Arg-|-Trp-374 of glycoprotein gp43 in Xenopus laevis coelemic egg envelope to yield gp41
- EC 3.4.21.121: Lys-Lys/Arg-Xaa endopeptidase. Cleavage of -Lys-Lys-|-Xaa and -Lys-Arg-|-Xaa bonds
- EC 3.4.21.122: transmembrane protease serine 2. The enzyme cleaves angiotensin-converting enzyme 2 (EC 3.4.17.23) and cleaves influenzea A and B virus and coronavirus spike glycoproteins at arginine residues
- EC 3.4.21.123: kumamolysin. The enzyme preferentially hydrolyzes peptides having an Ala or Pro residue at P2 position and prefers such charged amino acid residues as Glu or Arg at the P2' position. In the oxidized insulin B chain, kumamolysin preferentially cleaves between Leu(15) and Tyr(16)
